sts (ZFIN:ZDB-GENE-030717-5)
Organism: Danio rerio
Type: Gene Ontology causal activity model

Annotated activities:
- sts has steryl-sulfatase activity [direct assay: PMID 30118815]